Equation: (9Z,12Z)-octadecadienoate + O2 = (9R)-hydroperoxy-(10E,12Z)-octadecadienoate
Left side:
- (9Z,12Z)-octadecadienoate [linoleate]: CHEBI:30245; formula C18H31O2, charge -1; SMILES CCCCC/C=C\C/C=C\CCCCCCCC(=O)[O-]
- O2 [dioxygen]: CHEBI:15379; formula O2, charge 0; SMILES O=O
Right side:
- (9R)-hydroperoxy-(10E,12Z)-octadecadienoate [9(R)-HPODE(1−)]: CHEBI:63323; formula C18H31O4, charge -1; SMILES CCCCC/C=C\C=C\[C@@H](CCCCCCCC(=O)[O-])OO
Reaction SMILES (left to right): CCCCC/C=C\C/C=C\CCCCCCCC(=O)[O-].O=O>>CCCCC/C=C\C=C\[C@@H](CCCCCCCC(=O)[O-])OO
Status: approved, chemically balanced.
Specific form of: (9Z,12Z)-octadecadienoate + O2 = 9-hydroperoxy-(10E,12Z)-octadecadienoate (RHEA:63316)

Enzymes curated in Swiss-Prot (1 proteins, 1 organisms):
- Fusarium oxysporum (strain Fo5176) (Fusarium vascular wilt): FOXB_09952 (P0DYL6; physiological direction left-to-right; experimental; PMID:26438098)

Literature: PMID:20043865, PMID:26438098, PMID:18031288, PMID:18439634

Enzyme classification: EC 1.13.11.61, linolenate 9R-lipoxygenase
Gene Ontology function: GO:0102299 linolenate 9R-lipoxygenase activity
Cross-references: KEGG R09810; MetaCyc RXN-12760
Rhea entry RHEA:31691.
